Reaction: 24-methylidenecycloartanol,ferrocytochrome-b5:oxygen oxidoreductase (C-4alpha-methyl-hydroxylating)
KEGG reaction R12377

[Equation]
24-Methylidenecycloartanol + 6 Ferrocytochrome b5 + 3 Oxygen + 6 H+ <=> 3beta-Hydroxy-4beta,14alpha-dimethyl-9beta,19-cyclo-5alpha-ergost-24(24(1))-en-4alpha-carboxylate + 6 Ferricytochrome b5 + 4 H2O

[Compounds]
H2O (C00001, H2O)
Oxygen (C00007, O2)
H+ (C00080, H)
Ferricytochrome b5 (C00996)
Ferrocytochrome b5 (C00999)
24-Methylidenecycloartanol (C08830, C31H52O)
3beta-Hydroxy-4beta,14alpha-dimethyl-9beta,19-cyclo-5alpha-ergost-24(24(1))-en-4alpha-carboxylate (C22116, C31H50O3)

[Substrate-product pairs]
24-Methylidenecycloartanol / 3beta-Hydroxy-4beta,14alpha-dimethyl-9beta,19-cyclo-5alpha-ergost-24(24(1))-en-4alpha-carboxylate (RC01952)

[Pathways]
Steroid biosynthesis (map00100)
Metabolic pathways (map01100)
Biosynthesis of secondary metabolites (map01110)

[Modules]
Phytosterol biosynthesis, squalene 2,3-epoxide => campesterol/sitosterol (M00917)

[Enzymes]
plant 4,4-dimethylsterol C-4alpha-methyl-monooxygenase (EC 1.14.18.10)

[Orthologs]
plant 4,4-dimethylsterol C-4alpha-methyl-monooxygenase (SMO1, K14423): Arabidopsis SMO1-1, AT4G22755, SMO1-2

[Comment]
three-step reaction (see R12368+R12369+R12370)
